Relations of Homo sapiens ARL4A in PhosphoSitePlus, through Pathway Commons

ARL4A has its phosphorylation controlled by PAK1 [PMID 35857868].